2-aminohexanoate transaminase
EC 2.6.1.67
Class: Transferases > Transferring nitrogenous groups > Transaminases
Systematic name: L-2-aminohexanoate:2-oxoglutarate aminotransferase
Also called: norleucine transaminase; norleucine (leucine) aminotransferase; leucine L-norleucine: 2-oxoglutarate aminotransferase

## Reaction
- L-2-aminohexanoate + 2-oxoglutarate = 2-oxohexanoate + L-glutamate

## Reactions in KEGG
- L-Leucine + 2-Oxoglutarate <=> 4-Methyl-2-oxopentanoate + L-Glutamate (R01090)
- L-Norleucine + 2-Oxoglutarate <=> 2-Oxohexanoic acid + L-Glutamate (R03053)

## Substrates
- L-2-aminohexanoate; 2-oxoglutarate

## Products
- 2-oxohexanoate; L-glutamate

## Comment
- A pyridoxal-phosphate protein. Also acts on L-leucine and, more slowly, on L-isoleucine, L-2-aminopentanoate and L-aspartate.

## History
- EC 2.6.1.67 created 1989

## References
- Der Garabedian PA and Vermeersch JJ. Candida L-norleucine,leucine:2-oxoglutarate aminotransferase. Purification and properties. Eur J Biochem 167:141-7 (1987) PMID:3622507
